References for The Cell-Permeable Myristoylated Synthetic Peptide, TMEM39AS41 (TMEM39AS41) Family (TC 1.D.124)

Park, S., M. Kim, Y. Hong, H. Lee, Q. Tran, C. Kim, S.H. Kwon, J. Park, J. Park, and S.H. Kim. (2020). Myristoylated TMEM39AS41, a cell-permeable peptide, causes lung cancer cell death. Toxicol Res 36: 123-130.